MNXR145322: Ketol-acid reductoisomerase

Reaction: (R)-3-Hydroxy-3-methyl-2-oxopentanoate (MNXM1101302) = (S)-2-ethyl-2-hydroxy-3-oxobutanoate (MNXM726902)
Not balanced or not checked.
Compounds:
- (R)-3-Hydroxy-3-methyl-2-oxopentanoate (MNXM1101302; biggM:3hmop)
- (S)-2-ethyl-2-hydroxy-3-oxobutanoate (MNXM726902; chebi:49256), C6H9O4, charge -1, SMILES CC[C@](O)(C(C)=O)C(=O)[O-]
EC numbers: 1.1.1.86 (ketol-acid reductoisomerase (NADP(+))); 5.4.99.3 (2-acetolactate mutase)

The same reaction in each source database:
- BiGG KARI (Ketol-acid reductoisomerase): (R)-3-Hydroxy-3-methyl-2-oxopentanoate = (S)-2-Aceto-2-hydroxybutanoate
- BiGG KARI_1 (Ketol-acid reductoisomerase): (R)-3-Hydroxy-3-methyl-2-oxopentanoate = (S)-2-Aceto-2-hydroxybutanoate
